DOT6 regulon
Candida albicans SC5314, YEASTRACT+

Systematic name: CR_01580C_A
Product: Dot6p
Targets: 718 genes: 0 with DNA binding evidence, 718 with expression evidence, 0 with both
Sign: positive means that the factor raises the gene's expression

Microarray WT vs TF mutant (indirect evidence; PMID 30593490). Strain BWP17. Condition: G1-stage cells. Genes negatively regulated (14):
ABP2, ALS4, ATO2, C1_03660W_A, C1_04700C_A, C1_09000W_A, C1_10580C_A, C2_06800C_A, C3_02630C_A, CR_04760C_A, CTR1, INO1, SNO1, YOX1

Microarray WT vs TF mutant (indirect evidence; PMID 30593490). Strain BWP17. Condition: G1-stage cells. Genes positively regulated (9):
C4_06710W_A, CR_03120W_A, DOG1, EBP7, FMA1, HAS1, PTC6, UTP21, YMX6

RT-PCR - wt vs TF mutant (indirect evidence; PMID 30593490). Strain SC5314. Condition: Glycerol. Genes positively regulated (1):
CR_04240C_A

RT-PCR - wt vs TF mutant (indirect evidence; PMID 30593490). Strain SC5314. Condition: Lactate growth as carbon source. Genes positively regulated (1):
DBP7

Microarray analysis - WT vs TF Deletion (indirect evidence; PMID 30593490). Strain SC5314. Condition: Overnight cultures were diluted to OD600 0.1 in YPD-uridine, expanded to OD600 0.8, elutriated G1 cells grown in YPD medium at 30°C for 10 min. Transcription factor gene deletion. Genes negatively regulated (423):
AAT22, ABP1, ACS1, AGE1, AGM1, AGP2, AHA1, AKR1, ALP1, ALS2, ALT1, AQY1, ARF3, ARG83, ARO2, ARO80, ASR1, ASR2, ATF1, BCY1, BDF1, BEM2, BMT1, BMT4, BMT6,
BNR1, TRI1, C1_01090C_A, C1_02970W_A, C1_03150C_A, ARP7, C1_03460C_A, C1_03720C_A, C1_04270C_A, C1_04340C_A, C1_04370C_A, C1_04600C_A, C1_04940C_A, C1_05920W_A, C1_06250W_A, C1_06400C_A, C1_06600W_A, C1_06980C_A, C1_07010W_A, C1_08770W_A, C1_08900W_A, C1_09060C_A, C1_09350W_A, C1_09540W_A, C1_09550W_A,
HNV1, C1_10140C_A, C1_10500W_A, C1_11140W_A, C1_11200W_A, C1_11250W_A, C1_11390W_A, C1_11410C_A, YSF3, C1_11940C_A, C1_12060C_A, C1_12280C_A, C1_13790C_A, ATG12, C1_14060W_A, C1_14250C_A, C2_00890W_A, C2_01420C_A, C2_02170W_A, C2_02490C_A, C2_02580W_A, C2_03110W_A, C2_03150C_A, MNN42, SNF6,
C2_04300C_A, C2_04330C_A, C2_04780W_A, C2_06320W_A, C2_06660W_A, C2_07020C_A, C2_07040W_A, SNF12, C2_07440C_A, C2_07690W_A, C2_07760W_A, C2_07810W_A, C2_08200W_A, C2_08320C_A, C2_08330W_A, C2_08450W_A, C2_09050C_A, C2_09240C_A, C2_09420W_A, C2_09590C_A, C2_09600C_A, C2_09820W_A, C2_09830C_A, C2_09910C_A, C2_09930W_A,
C2_09980W_A, C2_10050W_A, C2_10600W_A, C2_10650W_A, C2_10860C_A, C3_00270C_A, C3_00530C_A, C3_01140W_A, C3_01690W_A, C3_01820W_A, PAL1, C3_02140C_A, C3_02270W_A, YSY6, C3_03310C_A, C3_03440C_A, C3_03560W_A, C3_03670W_A, C3_03680W_A, C3_03690W_A, C3_03820C_A, C3_04210W_A, C3_04260W_A, C3_04540C_A, C3_05060W_A,
C3_05380W_A, C3_05750C_A, C3_05950W_A, C3_06240C_A, C3_06410C_A, C3_06420C_A, C3_06950W_A, C3_07100C_A, C3_07290W_A, C3_07460W_A, C4_00260W_A, C4_00420C_A, C4_00820W_A, C4_01420W_A, C4_02400C_A, C4_02620C_A, C4_02720C_A, C4_03050C_A, C4_03700W_A, C4_03880W_A, C4_04230W_A, C4_04510W_A, C4_04860W_A, C4_04950W_A, C4_04980W_A,
C4_05000W_A, C4_05220C_A, C4_05590W_A, C4_06170C_A, C4_06630C_A, C4_06670W_A, MNN46, C4_07140W_A, C5_00400C_A, C5_01220W_A, C5_01420W_A, C5_01470C_A, C5_02110W_A, C5_02320C_A, C5_02350C_A, C5_03410C_A, C5_03480C_A, C5_03490C_A, C5_03930C_A, C5_03950W_A, C5_04030W_A, C5_05240C_A, C6_00800C_A, C6_01450C_A, C6_01460C_A,
C6_01620W_A, C6_02090C_A, C6_02530C_A, C6_03330C_A, C6_03800C_A, C6_04280W_A, C6_04340W_A, C6_04370W_A, C7_00430W_A, C7_00780W_A, C7_00920C_A, C7_01740C_A, C7_02130W_A, EPT1, C7_03140W_A, C7_03480W_A, C7_03560W_A, C7_04280C_A, CAN2, CAT8, CDC11, CDC13, CDC28, CDR3, CEK1,
CFL1, CHO2, CHS4, CHT3, CKS1, CLA4, CLB2, CLB4, CRZ1, CR_00350W_A, CR_00570W_A, CR_01600C_A, CR_01820W_A, CR_03000C_A, CR_03470W_A, TAF12L, CR_03950W_A, SEC63, CR_04560C_A, CR_04770C_A, CR_04820W_A, CR_04850C_A, CR_05330W_A, CR_05480W_A, CR_05540C_A,
CR_05640C_A, CR_06010W_A, CR_06040W_A, CR_06060W_A, CR_06510W_A, CR_06650C_A, SPC97, CR_06980W_A, CR_08680C_A, CR_09140C_A, CR_09390C_A, CR_09490W_A, STU2, CR_09840C_A, GNP2, CR_10640W_A, CR_10810C_A, CR_10830C_A, CSH1, CSP37, CTA8, CTM1, CWC22, DAL4, DAO1,
DAP2, DCG1, DLD1, DOT1, DRG1, ECM33, ECM4, ERF1, ERG3, ETR1, FAV1, FCY21, FGR41, FMP27, FOX2, FRE7, FTH2, GCN2, GDB1, GDS1, GLK1, GLN3, GLX3, GUK1, GWT1,
HAP3, HCH1, HEM4, HGT1, HGT18, HGT2, HGT3, HOG1, HOL2, HSP31, IFE1, IFM1, IHD1, IRS4, ISU1, ISW2, KAR9, KCH1, KIP3, KNS1, LEU42, LMO1, LRG1, LYS22, MAC1,
MBP1, MCD1, MSC7, MDM34, MDR1, MEA1, MEC1, MED17, MED21, MET4, MFG1, MNN22, MNN23, MNN26, MNN9, MNR2, MNS1, MNT2, MRPL40, MRR1, MSH3, MSS116, MTG1, NAG4, NCB2,
NIT2, NRM1, NUP159, NUP84, OAC1, OPY2, OSM2, OST1, OXR1, PAD1, PCL2, PDR16, PEA2, PEX13, PGA1, PGA18, PGA55, PGA7, PHR2, PLB4.5, PMI1, PMS1, POX1-3, PRC2, PRI2,
PRP39, PRS, PSY2, PTP3, PTR3, RAD9, RBR1, RBT5, RER2, REV3, RFC5, RGA2, RGS2, RHD1, RHO1, RHO2, RIM101, RIM15, RIM2, RIM8, RLI1, RLM1, RME1, RSR1, RTA2,
RTA3, RTG1, RTG3, SAC7, SEC62, SEN2, SET2, SFC1, SFP1, SIR2, SIZ1, SKN1, SKN2, SLN1, SMC1, SNG3, SNZ1, SOL3, SOU1, SPO7, SPP1, SPT20, SSK1, SSO2, SUA72,
SWE1, SWI6, TAF145, THI20, TIP1, TLO8, TRK1, TRP4, TRX2, UBA2, ULP3, VCX1, WH11, WHI3, WSC4, XOG1, XUT1, YDC1, YEA4, ZCF21, ZCF25, ZCF3, CR_05040W_A

Microarray analysis - WT vs TF Deletion (indirect evidence; PMID 30593490). Strain SC5314. Condition: Overnight cultures were diluted to OD600 0.1 in YPD-uridine, expanded to OD600 0.8, elutriated G1 cells grown in YPD medium at 30°C for 10 min. Transcription factor gene deletion. Genes positively regulated (272):
ABP140, AGP3, AHR1, ALK2, AOX2, APG7, APT1, ARG11, BET2, BUB3, C1_00510W_A, C1_00830W_A, C1_01150C_A, C1_02430C_A, C1_03750W_A, C1_04910C_A, C1_05160C_A, C1_05540C_A, C1_06120C_A, C1_06390W_A, C1_06560W_A, ECO1, C1_09040C_A, C1_09210C_A, C1_09440W_A,
C1_10540C_A, C1_10560C_A, C1_10820C_A, C1_11080W_A, C1_11160C_A, C1_11850W_A, C1_12350W_A, C1_12480W_A, C1_12680W_A, C1_12740W_A, C1_14430C_A, HMA1, C2_00180C_A, C2_00270C_A, C2_00490W_A, C2_00640W_A, C2_00760C_A, C2_01050W_A, C2_01260W_A, C2_01570W_A, C2_02390W_A, C2_02500W_A, C2_02540W_A, C2_02920W_A, C2_03910C_A,
C2_04080W_A, C2_04120C_A, C2_06040C_A, C2_06490W_A, C2_06850W_A, C2_07610C_A, C2_08460C_A, C2_08950W_A, C2_09100C_A, C2_09480W_A, C2_09500W_A, C2_09710C_A, C2_10070W_A, C2_10120W_A, C3_00410C_A, C3_00440W_A, C3_00990C_A, C3_01560W_A, C3_02080W_A, C3_02120W_A, C3_03150W_A, QCR6, C3_05140C_A, C3_05160C_A, RTK1,
C3_05510W_A, C3_05790C_A, C3_05850W_A, C3_06490W_A, C3_06690C_A, EVP1, C3_07670W_A, C3_07700W_A, C4_00320C_A, C4_00590C_A, C4_00680W_A, C4_00880W_A, C4_02450W_A, C4_02570C_A, C4_02820W_A, C4_03200C_A, C4_03320W_A, C4_04180C_A, C4_04330C_A, C4_04660C_A, C4_05010W_A, HUB1, C4_05650W_A, C4_06290W_A, C4_06740C_A,
C4_07150W_A, C5_00140C_A, C5_00170W_A, C5_00750C_A, C5_01090C_A, C5_01350W_A, C5_01430C_A, C5_01490C_A, C5_02020C_A, C5_02210W_A, C5_02690W_A, C5_02830W_A, C5_03570W_A, C5_03910C_A, C5_03920C_A, C5_04310W_A, C5_04710W_A, C5_05200C_A, C5_05210W_A, C6_00390W_A, C6_00770C_A, C6_01020W_A, C6_01040C_A, C6_01750C_A, C6_01890C_A,
C6_02210W_A, C6_02550W_A, C6_02660C_A, C6_02790C_A, C6_02900C_A, C6_04080W_A, C6_04440C_A, C6_04530C_A, C7_00350C_A, C7_00770W_A, C7_01570C_A, C7_01990C_A, C7_02450W_A, C7_03040W_A, C7_03780C_A, C7_03990C_A, C7_04310C_A, CAS1, CDR1, CFL11, CFL2, CHT1, CHT4, COQ3, CPA2,
CRG1, CRP1, CR_00090C_A, CR_01170W_A, CR_01410C_A, CR_02770C_A, CR_02890C_A, CR_03130W_A, CR_03230W_A, CR_03730C_A, CR_03860C_A, CR_03940W_A, CR_04160C_A, CR_04170W_A, CR_04240C_A, CR_04350C_A, CR_06090W_A, CR_07200W_A, CR_08050C_A, CR_08300C_A, CR_09010C_A, CR_09800C_A, CR_10000C_A, CR_10410C_A, CTF18,
DBP3, DBP7, DBP8, DIP2, DJP1, DOT6, DUG3, EAF6, ECM18, ECM21, EHT1, ENP2, EPL1, ERB1, EXG2, FCA1, FDH1, GAT1, GCD2, GDH2, GIT3, GRP1, GSY1, GYP1, HBR3,
HGT16, HGT20, HNT2, HSP78, HWP2, IMP1, INN1, KAP120, LTV1, MAK21, MCA1, MET3, NHX1, NIT3, NOC2, NOC4, NOG1, NOP13, NPL4, NPL6, NSA1, NUP85, OP4, OYE23, PAN1,
PBR1, PCL7, PDC12, PGA13, PGA45, PHO4, PLB2, PPE1, PPH3, PRB1, PSA2, PUS4, PUS7, QDR1, RIB3, RPD31, RSP5, RTF1, SAM35, SAP98, SGA1, SGD1, SGE1, SHE9, SMP2,
SRP101, SSU1, SSY1, SWD1, TEC1, THI4, TIM50, TPS2, TPT1, TRM1, TRM2, TRP2, TYR1, UBA4, UBP6, UGA4, ULP2, VAS1, YMC2, YME1, YVH1, ZCF8
